Regulated entity: ECM_synthesis
Type: phenotype
Organism: Homo sapiens
Identifier: SIGNOR-PH8

Curated causal relations that act on it:
- ACAN (Aggrecan core protein) up-regulates ECM_synthesis (phenotype).
  Evidence (PMID 10922468; Homo sapiens): Degradation of aggrecan, the major proteoglycan of the cartilage ECM responsible for the load-bearing and elastic properties of this tissue, is one of the earliest detectable events in arthritic cartilage degeneration. MMPs have been implicated in proteolysis and the subsequent loss of aggrecan from cartilage during arthritis
  Evidence (PMID 16051604; Homo sapiens): Cartilage oligomeric matrix protein/thrombospondin 5 (COMP/TSP5) is a major component of the extracellular matrix of the musculoskeletal system.
- ACTA2 (Actin, aortic smooth muscle) up-regulates ECM_synthesis (phenotype) (indirect).
  Evidence (PMID 11988769; Homo sapiens): It has subsequently been shown that most myofibroblasts express α-SM actin (the actin isoform typically found in vascular SM cells)13,14 and that the expression of α-SM actin and collagen type I in these cells is coordinately regulated by transforming growth factor β1 (TGF-β1)15. All these observations indicate that the myofibroblast has a role in the synthesis of ECM and in force generation, which results in ECM reorganization and wound contraction
- CCN2 (CCN family member 2) up-regulates ECM_synthesis (phenotype) (indirect).
  Evidence (PMID 33358571; Homo sapiens): As a matricellular protein, connective tissue growth factor (CTGF) functions beyond its classical role in extracellular matrix (ECM) remolding. Increasing evidence emphasizes the notion that CTGF is pivotal in cancer initiation and progression.
- COL12A1 (Collagen alpha-1(XII) chain) up-regulates ECM_synthesis (phenotype).
  Evidence (PMID 21949456; Homo sapiens): Types XII and XIV collagen are fibril-associated collagens with interrupted triple helices (FACITs) localized primarily to perimysium.23 While they appear to link fibrillar collagen to other ECM components, their precise function is not known
- COL14A1 (Collagen alpha-1(XIV) chain) up-regulates ECM_synthesis (phenotype).
  Evidence (PMID 21949456; Homo sapiens): Types XII and XIV collagen are fibril-associated collagens with interrupted triple helices (FACITs) localized primarily to perimysium.23 While they appear to link fibrillar collagen to other ECM components, their precise function is not known
- COL15A1 (Collagen alpha-1(XV) chain) up-regulates ECM_synthesis (phenotype).
  Evidence (PMID 21949456; Homo sapiens): Muscle basement membrane consists primarily of a type IV collagen network, however types VI, XV, and XVIII are also present. Types XV and XVIII collagen are classified as multiplexins, which are heparan sulfate proteoglycans (HSPGs). The multiplexins can bind growth factors and also aid in linking the basement membrane to other basement membrane glycoproteins and endomysium
- COL18A1 (Collagen alpha-1(XVIII) chain) up-regulates ECM_synthesis (phenotype).
  Evidence (PMID 21949456; Homo sapiens): Muscle basement membrane consists primarily of a type IV collagen network, however types VI, XV, and XVIII are also present. Types XV and XVIII collagen are classified as multiplexins, which are heparan sulfate proteoglycans (HSPGs). The multiplexins can bind growth factors and also aid in linking the basement membrane to other basement membrane glycoproteins and endomysium
- COL1A1 (Collagen alpha-1(I) chain) up-regulates ECM_synthesis (phenotype) (indirect).
  Evidence (PMID 21949456; Homo sapiens): Collagen is the major structural protein in skeletal muscle ECM;...Several studies suggest that perimysial collagen is predominantly type I
- COL1A2 (Collagen alpha-2(I) chain) up-regulates ECM_synthesis (phenotype).
  Evidence (PMID 21949456; Homo sapiens): Collagen is the major structural protein in skeletal muscle ECM;...Several studies suggest that perimysial collagen is predominantly type I
  Evidence (PMID 11007770; Homo sapiens): The present study was designed to further characterize tgfbeta up-regulation of col1a2 and more generally, to increase our understanding of the tgfbeta signaling pathway that controls ecm accumulation.
- COL3A1 (Collagen alpha-1(III) chain) up-regulates ECM_synthesis (phenotype).
  Evidence (PMID 21949456; Homo sapiens): Collagen is the major structural protein in skeletal muscle ECM;... type III collagen appears to be more evenly distributed between endomysium and epimysium
- COL4A1 (Collagen alpha-1(IV) chain) up-regulates ECM_synthesis (phenotype).
  Evidence (PMID 12778132; Homo sapiens): Type IV collagen is the most abundant Type IV collagen is the most abundant constituent of the BM…All of the type IV collagen in mammals is derived from six genetically distinct alpha-chain polypeptides (alpha1-alpha6)
- COL4A2 (Collagen alpha-2(IV) chain) up-regulates ECM_synthesis (phenotype).
  Evidence (PMID 12778132; Homo sapiens): Type IV collagen is the most abundant Type IV collagen is the most abundant constituent of the BM…All of the type IV collagen in mammals is derived from six genetically distinct alpha-chain polypeptides (alpha1-alpha6)
- COL4A3 (Collagen alpha-3(IV) chain) up-regulates ECM_synthesis (phenotype).
  Evidence (PMID 12778132; Homo sapiens): Type IV collagen is the most abundant Type IV collagen is the most abundant constituent of the BM…All of the type IV collagen in mammals is derived from six genetically distinct alpha-chain polypeptides (alpha1-alpha6)
- COL4A4 (Collagen alpha-4(IV) chain) up-regulates ECM_synthesis (phenotype).
  Evidence (PMID 12778132; Homo sapiens): Type IV collagen is the most abundant Type IV collagen is the most abundant constituent of the BM…All of the type IV collagen in mammals is derived from six genetically distinct alpha-chain polypeptides (alpha1-alpha6)
- COL4A5 (Collagen alpha-5(IV) chain) up-regulates ECM_synthesis (phenotype).
  Evidence (PMID 12778132; Homo sapiens): Type IV collagen is the most abundant Type IV collagen is the most abundant constituent of the BM…All of the type IV collagen in mammals is derived from six genetically distinct alpha-chain polypeptides (alpha1-alpha6)
- COL4A6 (Collagen alpha-6(IV) chain) up-regulates ECM_synthesis (phenotype).
  Evidence (PMID 12778132; Homo sapiens): Type IV collagen is the most abundant Type IV collagen is the most abundant constituent of the BM…All of the type IV collagen in mammals is derived from six genetically distinct alpha-chain polypeptides (alpha1-alpha6)
- COL6A1 (Collagen alpha-1(VI) chain) up-regulates ECM_synthesis (phenotype).
  Evidence (PMID 21949456; Homo sapiens): Muscle basement membrane consists primarily of a type IV collagen network, however types VI, XV, and XVIII are also present.
- COL6A2 (Collagen alpha-2(VI) chain) up-regulates ECM_synthesis (phenotype).
  Evidence (PMID 21949456; Homo sapiens): Muscle basement membrane consists primarily of a type IV collagen network, however types VI, XV, and XVIII are also present.
- COL6A3 (Collagen alpha-3(VI) chain) up-regulates ECM_synthesis (phenotype).
  Evidence (PMID 21949456; Homo sapiens): Muscle basement membrane consists primarily of a type IV collagen network, however types VI, XV, and XVIII are also present.
- COL6A6 (Collagen alpha-6(VI) chain) up-regulates ECM_synthesis (phenotype).
  Evidence (PMID 21949456; Homo sapiens): Muscle basement membrane consists primarily of a type IV collagen network, however types VI, XV, and XVIII are also present.
- Collagen (protein family: COL6A6, COL6A5, COL1A1, COL2A1, COL3A1, COL4A1, COL5A2, COL1A2, COL4A2, COL11A1, COL6A1, COL6A2, COL6A3, COL11A2, COL9A1, COL5A1, COL8A2, COL5A3, COL8A1, COL4A5, COL15A1, COL18A1, COL4A4, COL4A3, COL7A1, COL10A1, COL14A1, COL16A1, COL4A6, COL9A3, COL9A2, COL19A1, COL24A1, COL28A1, COL13A1, COL23A1, COL27A1, COL22A1, COL26A1, COL21A1, COL12A1, COL25A1, COL20A1, COL17A1) up-regulates ECM_synthesis (phenotype) (indirect).
  Evidence (PMID 35268340; Homo sapiens): The extracellular matrix is a structure composed of many molecules, including fibrillar (types I, II, III, V, XI, XXIV, XXVII) and non-fibrillar collagens (mainly basement membrane collagens: types IV, VIII, X), non-collagenous glycoproteins (elastin, laminin, fibronectin, thrombospondin, tenascin, osteopontin, osteonectin, entactin, periostin) embedded in a gel of negatively charged water-retaining glycosaminoglycans (GAGs) such as non-sulfated hyaluronic acid (HA) and sulfated GAGs which are linked to a core protein to form proteoglycans (PGs).
- SLRP (protein family: ECM2, DCN, OGN, BGN, LUM, OMD, ASPN, NYX) up-regulates ECM_synthesis (phenotype).
  Evidence (PMID 21949456; Homo sapiens): Proteoglycans are ubiquitous in connective tissue, and muscle ECM is no exception. A number of PGsare present in muscle ECM, and many belong to the family of small leucine-rich proteoglycans (SLRPs).
- heparan sulfate octasaccharide (small molecule) up-regulates ECM_synthesis (phenotype) (indirect).
  Evidence (PMID 27241222; Homo sapiens): Many observations in animal models deficient for HSPGs and recent observations of human genetic mutations for biosynthesis of HSPGs have identified the importance of HSPGs for normal embryonic development and ECM organization.
- proline (small molecule) up-regulates ECM_synthesis (phenotype) (indirect).
  Evidence (PMID 25386178; Homo sapiens): Ornithine, via the enzyme OAT, is also a precursor amino acid for the synthesis of proline, which itself is essential for the synthesis of collagen.